Equation: wogonin 7-O-beta-D-glucuronate + H2O = wogonin + D-glucuronate + H(+)
Left side:
- wogonin 7-O-beta-D-glucuronate [wogonin 7-O-β-D-glucuronate]: CHEBI:61285; formula C22H19O11, charge -1; SMILES COc1c(O[C@@H]2O[C@H](C(=O)[O-])[C@@H](O)[C@H](O)[C@H]2O)cc(O)c2c(=O)cc(-c3ccccc3)oc12
- H2O [water]: CHEBI:15377; formula H2O, charge 0; SMILES O
Right side:
- wogonin [wogonin(1−)]: CHEBI:78338; formula C16H11O5, charge -1; SMILES COc1c([O-])cc(O)c2c(=O)cc(-c3ccccc3)oc12
- D-glucuronate [D-glucopyranuronate]: CHEBI:58720; formula C6H9O7, charge -1; SMILES O=C([O-])[C@H]1OC(O)[C@H](O)[C@@H](O)[C@@H]1O
- H(+) [hydron]: CHEBI:15378; formula H, charge 1; SMILES [H+]
Reaction SMILES (left to right): COC1=C(O[C@@H]2O[C@H](C(=O)[O-])[C@@H](O)[C@H](O)[C@H]2O)C=C(O)C2=C1OC(C1=CC=CC=C1)=CC2=O.[H]O[H]>>COC1=C([O-])C=C(O)C2=C1OC(C1=CC=CC=C1)=CC2=O.O=C([O-])[C@H]1OC(O)[C@H](O)[C@@H](O)[C@@H]1O.[H+]
Status: approved, chemically balanced.
Specific form of: a beta-D-glucuronoside + H2O = D-glucuronate + an alcohol (RHEA:17633)

Literature: PMID:8593473, PMID:10858442

Enzyme classification: EC 3.2.1.167, baicalin-beta-D-glucuronidase
Gene Ontology function: GO:0004566 beta-glucuronidase activity
Cross-references: MetaCyc RXN-14062
Rhea entry RHEA:28326.
